Possible Homo sapiens genes, matched automatically to the figure's text: MAPK1, MAPK14, MAPK13, MAPK3, MAPK12, BAX, PPP2R1A, AKT2, MAPK11, AKT1, AKT3

Caption: Schematic diagram of the mechanism by which TP together with HCPT induce apoptosis in A549 lung adenocarcinoma cells. TP and HCPT synergistically stimulate the activation of tumor suppressor PP2A, and modulate PP2A-regulated intracellular signaling pathways, involving activation of ERK1/2 and p38 MAPKs cascades, and inhibition of Akt survival pathway. Finally, combinatorial TP/HCPT drug regimens cause Bax- and Bcl-2-mediated mitochondrial apoptotic pathways, resulting in caspase-9 and -3 triggered cell apoptosis.
Paper: Combination treatment with triptolide and hydroxycamptothecin synergistically enhances apoptosis in A549 lung adenocarcinoma cells through PP2A-regulated ERK, p38 MAPKs and Akt signaling pathways. GUANMIN MENG, et al. Int J Oncol. 2015 Mar;46(3):1007-1017. PMC4324588, F7
Pathway figure: Mechanism by which TP together with HCPT induce apoptosis in A549 lung adenocarcinoma cells
